# AT4G32285, ENTH/ANTH/VHS superfamily protein (Arabidopsis thaliana)

Lipid-related gene in the LIPID MAPS Proteome Database (LMP010973). Gene ID 829362. UniProt Q8S9J8.

Alternate names: ENTH/ANTH/VHS superfamily protein
Similarity: Contains 1 ENTH (epsin N-terminal homology) domain. {ECO:0000255 PROSITE-ProRule:PRU00243}.
Subcellular Location: Membrane, clathrin-coated pit {ECO:0000250}. Golgi apparatus {ECO:0000250}. Cytoplasmic vesicle, clathrin- coated vesicle {ECO:0000250}. Note=Colocalized with clathrin in the Golgi area. {ECO:0000250}.
GO function: 1-phosphatidylinositol binding (IEA)
GO process: clathrin coat assembly (IEA); endocytosis (IEA)
GO component: clathrin coat (IEA); coated pit (IEA); cytoplasmic vesicle (IEA); cytosol (IDA); Golgi apparatus (IEA); nucleus (IDA); plasma membrane (IDA)
Domains: AP180 N-terminal homology (ANTH) domain; ENTH_VHS; Epsin-like_N; Phosphoinositide-binding clathrin adaptor, domain 2